Pathway figure: Engineered biosynthetic pathway for geraniol in S
Paper: Production of the Fragrance Geraniol in Peroxisomes of a Product-Tolerant Baker’s Yeast. Jennifer Gerke, et al. Front Bioeng Biotechnol. 2020;8:582052. PMC7546902, F4
Text mining of the figure suggests these Homo sapiens genes: MAF1, IDI1, MT-TA, KLHL27, ATF1

Caption: Schematic representation of the engineered biosynthetic pathway for geraniol in S. cerevisiae. Geranyl pyrophosphate (GPP) is produced in wildtype S. cerevisiae via the mevalonate pathway (dark gray box). One copy of the genes encoding the blue enzymes were introduced into the yeast genome. The genes for the green enzymes were introduced on a high-copy plasmid. For peroxisomal localization of the green enzymes, the peroxisomal target sequence 1 (PTS1), consisting of the amino acids SKL, was attached to the C-terminus. All genes were expressed under constitutive promoters. The genes encoding the red, crossed enzymes have been deleted from the genome.
